IMP biosynthesis via de novo pathway in Beijerinckia indica subsp. indica (strain ATCC 9039 / DSM 1715 / NCIMB 8712)

Class: Purine metabolism

Sub-pathway: 5-amino-1-(5-phospho-D-ribosyl)imidazole from N(2)-formyl-N(1)-(5-phospho-D-ribosyl)glycinamide
Step 1 of 2: Phosphoribosylformylglycinamidine synthase subunit PurL, gene purL (Bind_3119), UniProt B2IC83, EC 6.3.5.3
  N(2)-formyl-N(1)-(5-phospho-beta-D-ribosyl)glycinamide + L-glutamine + ATP + H2O = 2-formamido-N(1)-(5-O-phospho-beta-D-ribosyl)acetamidine + L-glutamate + ADP + phosphate + H(+) [RHEA:17129]
  Location: Cytoplasm
  Function: Part of the phosphoribosylformylglycinamidine synthase complex involved in the purines biosynthetic pathway. Catalyzes the ATP-dependent conversion of formylglycinamide ribonucleotide (FGAR) and glutamine to yield formylglycinamidine ribonucleotide (FGAM) and glutamate. The FGAM synthase complex is composed of three subunits. PurQ produces an ammonia molecule by converting glutamine to glutamate. PurL transfers the ammonia molecule to FGAR to form FGAM in an ATP-dependent manner. PurS interacts with PurQ and PurL and is thought to assist in the transfer of the ammonia molecule from PurQ to PurL.
  Evidence for the pathway: by sequence model
Step 2 of 2: Phosphoribosylformylglycinamidine cyclo-ligase, gene purM (Bind_1293), UniProt B2IJR2, EC 6.3.3.1
  2-formamido-N(1)-(5-O-phospho-beta-D-ribosyl)acetamidine + ATP = 5-amino-1-(5-phospho-beta-D-ribosyl)imidazole + ADP + phosphate + H(+) [RHEA:23032]
  Location: Cytoplasm
  Evidence for the pathway: by sequence model
